Aflatoxin B1 (part 1 of 2)
Mus musculus, Comparative Toxicogenomics Database, MeSH D016604

Aflatoxin B1 results in increased expression of mRNA:
- Aaas, Aagab, Aak1, Aasdh, Abca5, Abca7, Abcb1b, Abcb7, Abcc10, Abcd4, Abcg5, Abhd1, Abhd17b, Abhd17c, Abhd2, Abhd5, Abl2, Acaa1b, Acadvl, Acer3, Acin1, Acot1, Acot2, Actr5, Acvr1, Adam1a, Adamtsl4, Adar, Adck1, Adcy6, Adgrg2, Adh4, Adnp2, Adrb1, Adrb2, Adsl, Aebp2, Aen, Afap1, Afg3l1, Afp, Agfg1, Agl, Ago3, Ago4, Agtpbp1, Ahctf1, Ahcyl1, Ahnak, Ahnak2, Airn, Ak1, Akap1, Akap8, Akap8l, Akap9, Alkbh1, Alkbh8, Als2cl, Ammecr1l, Amn, Ampd2, Anapc16, Angptl4, Ankfy1, Ankle2, Ankra2, Ankrd10, Ankrd12, Ankrd16, Ankrd33b, Ankrd39, Ankrd54, Anxa5, Aox1, Ap3d1, Ap3m1, Ap3m2, Ap4e1, Apaf1, Apbb3, Apc, Apof, Appl1, Pds5b, Arap1, Arap2, Arf2, Arf6, Arfgef2, Arfrp1, Arg2, Arhgap12, Arhgap17, Arhgap23, Arid4b, Arih1, Arih2, Arl4a, Arl4c, Arl4d, Arl6, Arl5a, Arl5b, Armc7, Armcx1, Armcx2, Armcx5, Arpc5, Arpp19, Arrdc2, Arrdc3, Arvcf, Asb7, Ascl2, Asf1b, Ash1l, Aspm, Asxl1, Asxl2, Atad2b, Atad3a, Ate1, Atf3, Atg2a, Atg2b, Atp10d, Atp11c, Atp13a1, Atp13a2, Atp13a3, Atp5f1b, Atp5me, Atp6v0e2, Atp6v1b2, Atp9b, Atrx, Atxn7, Aurkaip1, Avl9, Azin1, B3gat1, B4galt7, Bace1, Bach1, Bap1, Baz1a, Baz1b, Bbs1, Bbs4, Bcl2l11 (PMID 19770486)
- Bcl2l14, Bcl3, Bclaf1, Bdp1, Bet1l, Bex1, Bfar, Bicc1, Bid, Birc2, Birc6, Blnk, Bloc1s2, Bloc1s6, Bmal2, Bms1, Bptf, Brap, Brca2, Brcc3, Brd2, Brd3, Brd8, Hgh1, Brwd1, Bscl2, Bst2, Btaf1, Btbd7, Btg1, Btg2, Btrc, Bysl, Bzw1, C1d, C1ql3, C1qtnf12, C2cd2l, C80406, Cacnb3, Cad, Camk2g, Camsap1, Camsap2, Camta2, Ca6, Card10, Card6, Carhsp1, Casp3, Casp8ap2, Cav2, Cavin3, Cbarp, Cbl, Cbll1, Cbr3, Cbx1, Cbx3, Cc2d1a, Ccar1, Ccdc122, Ccdc134, Ccdc137, Ccdc141, Ccdc162, Ccdc28b, Ccdc34, Ccdc86, Ccl2, Ccnc, Ccng1, Ccnl1, Ccnl2, Ccnt1, Ccnt2, Ccr5, Ccser2, Cd151, Cd24a, Cd40, Cdan1, Cdc25a, Cdc27, Cdc42, Cdc42bpg, Cdc42ep5, Cdc73, Cdca3, Cdca5, Cdca8, Cdh2, Cdk12, Cdk13, Cdk20, Cdkn1a, Cdkn2aip, Cdkn2c, Cenatac, Cenpt, Cep170, Cep192, Cep43, Cep57, Cep70, Cep76, Cep89, Cep95, Cert1, Ces2e, Cflar, Cggbp1, Cgrrf1, Chchd5, Chd2, Chd3, Chd6, Chd9, Chka, Chml, Chmp4c, Cilk1, Ckmt1, Clca1, Clcn6, Cldn4, Clec2d, Clip1, Clk1, Clk2, Clk4, Clock, Clstn1, Cmpk2, Cndp2, Cnnm3, Cnot7, Coro1b, Cox16, Cox5a, Cpap, Cpped1, Cpsf7, Cpt1c, Cramp1, Crcp, Creb1, Crebzf, Crem, Crip2 (PMID 19770486)
- Crk, Crybg2, Csnk1e, Csnk1g1, Csnk2a2, Cspp1, Ctcf, Ctdp1, Ctdspl2, Ctnnal1, Ctnnbl1, Ctsg, Ctsh, Cul3, Cxcl1, Cxcl2, Cyb5d1, Cyc1, Cyld, Cyp1a1, Cyp3a25, Cyth1, D5Ertd579e, Dbr1, Dcaf5, Dcaf6, Dcaf7, Dcakd, Dcun1d1, Dcxr, Ddb2, Ddc, Ddi2, Ddit3, Ddit4l, Ddost, Ddr1, Ddx19b, Ddx31, Ddx39a, Ddx46, Ddx50, Ddx52, Ddx6, Dedd2, Dennd2c, Dennd4c, Dennd5b, Depdc5, Depdc7, Dffb, Dgcr8, Dgka, Dgkd, Dgkq, Dhx29, Dhx35, Dhx38, Dhx57, Dhx9, Dicer1, Dlgap4, Dlk1, Dmtf1, Dmxl2, Dnaja2, Dnaja4, Dnajb2, Dnajc13, Dnajc2, Dnajc21, Dnajc5, Dnajc9, Dnase1l2, Dnm3, Dnmt3a, Dot1l, Dr1, Dsc2, Dsel, Dsp, Dst, Dtx4, Dtymk, Dvl1, Dync1h1, Dync1li2, Dynlt3, Dyrk3, Dzip3, E4f1, Eci1, Eda2r, Edc4, Edem2, Eea1, Eed, Eeig2, Efcab7, Egf, Egr1, Ehbp1, Ehbp1l1, Ehd4, Ehmt2, Eif1a, Eif2ak2, Eif2s2, Eif3c, Eif3j1, Eif3m, Eif5, Eif5b, Ell, Ell3, Elp1, Emc4, Eno1, Enoph1, Entpd4, Ep400, Epc1, Epn2, Eppk1, Erbin, Ercc4, Ercc5, Erdr1x, Eri1, Eri2, Ern1, Esco1, Esrra, Ess2, Etnk1, Etohd2, Evpl, Exog, Exosc4, Exosc6, Exosc8, F11, Fa2h, Fads6, Siral2, Sir2l1, Fam120a, Fam120b, Fam133b, Fam135a (PMID 19770486)
- Fam13b, Fam178b, Fam193a, Fam193b, Fam204a, Fam76a, Fam76b, Sack1h, Fam91a1, Fancb, Fas, Fbf1, Fbrsl1, Fbxl12, Fbxl20, Fbxo30, Fbxo39, Fbxo5, Fbxo8, Fbxo9, Fbxw17, Fbxw9, Fcsk, Fem1b, Fer, Fermt3, Fezf1, Fgd4, Fgd6, Fgfr1op2, Fhip1b, Fhip2a, Fhip2b, Filip1l, Fitm2, Fktn, Flvcr1, Fnbp1l, Fnbp4, Fnip1, Fos, Foxo3, Foxp1, Frmd8, Frrs1, Fubp1, Fus, G2e3, Gabpb1, Gabpb2, Gad2, Gadd45b, Galnt2, Gan, Gapvd1, Gas1, Gas2l3, Gatad2b, Gbp2, Gbp6, Gcc2, Gclc, Gcn1, Gcnt2, Gfm2, Gfod2, Gga3, Ggnbp2, Ggps1, Ggta1, Gin1, Git2, Glis2, Glo1, Glrx3, Gls, Gmip, Gml2, Gnaq, Gnb1l, Gnpda1, Gnpda2, Golga2, Golga4, Golgb1, Gorab, Gorasp1, Gpatch2, Gpatch8, Gphn, Gpsm1, Grk2, Grpel2, Gsdme, Gss, Gtf2b, Gtf3c1, Gtf3c4, Gtpbp6, Gtse1, Gxylt1, H13, H2ac25, H2aj, H2-DMa, H2-Q1, H3c15, Hadha, Hars2, Haus3, Hba-a1, Hbegf, Hcfc1, Hdac11, Heatr6, Hells, Helq, Herc1, Herc2, Herpud2, Hinfp, Hint2, Hip1r, Hipk3, Hira, Hjv, Hk1, Hltf, Hmga2, Hmgn1, Hmgn3, Hnrnpa1, Hnrnpd, Hnrnpdl, Hnrnph1, Hnrnph3, Hnrnpll, Hnrnpu, Hnrnpul2, Homer3, Homez, Hras, Hsdl2, Hsf1, Hspa4l, Hspb1, Htt, Huwe1, Hycc2, Icam1 (PMID 19770486)
- Ice2, Ier2, Iffo1, Ifit1, Ifit2, Ifngr2, Ifrd1, Igdcc4, Igf2bp2, Igf2r, Igfbp3, Igfbp4, Igfbp7, Igkv12-46, Iigp1, Ikbkb, Ikbke, Ikbkg, Ikzf5, Il13ra1, Il15ra, Il17a, Il33, Ilf2, Impact, Inafm1, Inf2, Ing5, Ino80, Inpp5e, Inpp5f, Ints1, Ints2, Ints6, Ints8, Iqcj, Irf6, Irgq, Irx3, Irx5, Itfg2, Itga10, Itga2b, Itgb1bp1, Itm2a, Itpa, Itpr2, Itpripl2, Ivl, Iws1, Jade3, Jak2, Jarid2, Jmjd1c, Jmjd6, Jpt1, Junb, Kank3, Kat6b, Kcnma1, Kctd18, Kctd2, Kctd3, Kctd9, Kdm2a, Kdm3a, Kdm5a, Kdm5c, Kdm5d, Kdm6a, Kidins220, Kif1b, Kif5b, Klc1, Klf10, Klf4, Klf6, Klf7, Klhdc10, Klhdc7a, Klhl24, Klhl28, Klhl8, Kmt2a, Kmt2b, Kmt2e, Kpna2, Kpna4, Kpnb1, Kprp, Krabd3, Kremen1, Krt20, Ktn1, Larp4, Lasp1, Lats2, Lbr, Lcn2, Lcor, Ldhb, Ldlrap1, Lemd2, Lemd3, Leng1, Letmd1, Lgals1, Lgals4, Lgr6, Lif, Lig3, Lime1, Lims1, Lin7c, Lin9, Tgs1, Lipa, Lmna, Lmo7, Sh2b3, Lonrf1, Lonrf3, Lpxn, Lrig2, Lrig3, Lrp1, Lrpap1, Lrrc45, Lrsam1, Ltf, LTO1, Luc7l2, Luc7l3, Lxn, Ly6d, Lynx1, Lysmd1, Lzic, Lztfl1, Macf1, Magoh, Malt1, Man1a, Manbal, Map3k14, Map4k4, Mapk8ip3, Mapkapk3, Marchf7, Matr3, Mbd1, Pcm1, Mbd6 (PMID 19770486)
- Mbtd1, Mbtps2, Mcm3ap, Mcm7, Mdh1b, Mdm2, Mdm4, Mecp2, Med13, Med20, Med22, Med29, Mef2c, Megf8, Megf9, Mest, Mettl1, Mettl25b, Mettl6, Mfsd12, Mga, Mib1, Mib2, Micall1, Micu3, Mier1, Mindy2, Mios, Mis18bp1, Mlec, Mlh3, Mllt10, Mllt11, Mlst8, Mlxip, Mlxipl, Mob1b, Morc3, Mphosph8, Mphosph9, Mpp4, Mre11a, Mreg, Mrm2, Mrpl14, Mrpl18, Mrpl49, Mrpl54, Mrps23, Msh6, Msl1, Msl2, Mthfr, Mtif3, Mtmr14, Mtmr6, Mto1, Mtpn, Mtrf1l, Mttp, Mtus2, Mtx1, Mul1, Mxd4, Mybbp1a, Mycbp2, Myh9, Mynn, Myo18a, Myo19, Myo1e, Myo9b, N4bp1, Naa15, Naa16, Naa30, Naa80, Nab1, Nabp1, Nadk, Nans, Napb, Nat10, Nbeal1, Nbeal2, Nbr1, Ncaph2, Ncoa3, Ncoa5, Ncor2, Ndel1, Ndor1, Ndufab1, Ndufb8, Ndufc1, Ndufs1, Neat1, Necap1, Nectin1, Nek4, Nek8, Nek9, Nemf, Net1, Nfat5, Nfkbia, Nfkbie, Nfkbiz, Nfrkb, Nfyb, Nhej1, Nhlrc1, Nhlrc2, Nhlrc3, Nipbl, Nisch, Nkap, Nkiras1, Nktr, Nlk, Nme7, Noc3l, Nol8, Nomo1, Nop56, Nopchap1, Nosip, Notch1, Notch3, Npc1, Npepps, Nr1d2, Nr2c2, Nr6a1, Nrf1, Nrg4, Nrip3, Nrp1, Nsd1, Nsd2, Nsd3, Nsmf, Nsrp1, Nsun5, Nsun6, Nts, Nudcd2, Nudt13, Nup133, Nup153 (PMID 19770486)
- Nup160, Nup214, Oas1a, Oas1b, Odf2, Ofd1, Oga, Ogfod1, Ogfr, Ogfrl1, Ogt, Or13e8, Orc4, Orc6, Osgin1, Osgin2, Osmr, Otud7b, P2rx5, Pabpn1, Pacc1, Pacs2, Paip2b, Pals1, Pan3, Pank4, Papola, Paqr7, Parp1, Parp14, Parp16, Parp4, Pars2, Patl1, Paxbp1, Pcdha10, Pcf11, Pcmt1, Pcsk5, Pcyt1a, Pde12, Pde4dip, Pde7a, Pdgfc, Pdik1l, Pdk4, Pdlim7, Pdrg1, Pea15a, Per3, Pes1, Pf4, Pfkfb2, Pfn2, Pggt1b, Pgls, Pgs1, Phc3, Phf11d, Phf12, Phf20l1, Phf21a, Phf3, Phip, Phkg2, Phlda1, Phlda3, Phldb1, Phldb2, Phlpp2, Phospho2, Phrf1, Pi4k2b, Pias3, Pias4, Pidd1, Pigf, Pigh, Pign, Pik3c2a, Pik3r1, Pikfyve, Pisd-ps1, Pisd-ps3, Pitpnc1, Pitpnm1, Pkd1, Pkd1l3, Pla1a, Pla2g12b, Pla2g4b, Plagl2, Plat, Plce1, Plcg1, Plcxd2, Pld2, Plec, Plekha7, Plekhh1, Plk2, Plod2, Plpp3, Plxnb1, Pmaip1, Pml, Pmm1, Pmm2, Pnisr, Pnn, Pnrc2, Pogk, Poglut1, Pole2, Polg, Polg2, Polh, Polk, Polr1h, Polr2a, Polr3a, Polr3b, Polrmt, Popdc3, Ppan, Pparg, Ppip5k1, Ppm1d, Ppm1f, Ppp1r12a, Ppp1r12b, Ppp1r12c, Ppp1r13b, Ppp1r13l, Ppp1r8, Ppp2r2a, Ppp3r1, Ppp4r3a, Ppp4r3b, Ppp5c, Ppwd1, Prdm15, Prdm2, Preb, Prkaa2, Prkab1, Prkab2, Prkag3, Prkd2, Prkdc (PMID 19770486)
- Prkx, Prmt6, Prmt9, Prpf3, Prpf38b, Prpf39, Prpf4b, Prpf6, Prrc2b, Psg28, Psmc2, Psmf1, Psrc1, Ptbp2, Ptch1, Ptdss2, Ptk2b, Ptp4a3, Ptpdc1, Ptpn11, Ptpn12, Ptpn23, Pttg1ip, Pum1, Pum2, Purb, Purg, Pvt1, Pwp1, Pwwp2a, Pwwp3a, Pwwp4b, Qki, Qser1, Qtrt2, R3hdm1, Rab10, Rab2b, Rab30, Rab40c, Rab5c, Rabep1, Rabep2, Rabgap1, Rabif, Rad50, Rad51d, Rad52, Rai2, Ranbp10, Ranbp2, Ranbp9, Rangap1, Rap2a, Rap2b, Rapgef6, Rasa1, Rasa2, Rassf1, Rassf6, Rb1, Rbbp6, Rbck1, Rbm12, Rbm12b1, Rbm18, Rbm19, Rbm25, Rbm26, Rbm33, Rbm39, Rbm4, Rbm5, Rc3h1, Rc3h2, Rcan1, Rcbtb2, Rcc1l, Rcl1, Rcor3, Rdh13, Rdx, Rela, Rest, Rev1, Rev3l, Rexo4, Rfc1, Rfng, Rfx1, Rfx5, Rfx7, Rgp1, Rgs12, Rhbdf1, Rhebl1, Rhoa, Rhoj, Rhpn2, Ric8b, Rictor, Rif1, Rilpl2, Rin1, Ripk1, Ripk4, Rit1, Rlf, Rlim, Rnd3, Rnf138, Rnf14, Rnf141, Rnf144b, Rnf168, Rnf169, Rnf2, Rnf20, Rnf213, Rnf215, Rnf31, Rnf34, Rnf38, Ro60, Rock1, Rp2, Rp9, Rpap1, Rpe, Rps3, Rps6ka3, Rpsa, Rrm2b, Rrn3, Rrp1b, Rrp36, Rrs1, Rsad1, Rsbn1, Rsrc2, Rtkn, Rufy3, S100pbp, Saa3, Saa4, Sac3d1, Sacs, Safb2, Samd8, Sap30 (PMID 19770486)
- Sap30bp, Sash1, Sav1, Sbno1, Scaf11, Scai, Scamp5, Scnm1, Sco1, Scoc, Scrib, Scyl3, Sdc2, Sec16a, Sec61a2, Secisbp2, Sectm1a, Senp1, Senp2, Septin4, Serac1, Serpina10, Serpina3n, Serpinb9g, Sertad1, Sesn2, Set, Setd2, Setd4, Setd5, Setd6, Setd7, Setx, Sez6l2, Sf3b1, Sfmbt1, Sfpq, Sgms1, Sgsm2, Sgtb, Sh2d5, Sh3bp2, Sh3d19, Sh3glb2, Shprh, Siah1a, Sik2, Sirt1, Siva1, Ski, Skic3, Skic8, Skil, Slamf9, Slc10a2, Slc11a2, Slc12a4, Slc13a5, Slc15a2, Slc15a4, Slc16a12, Slc16a6, Slc17a7, Slc20a2, Slc22a21, Slc22a5, Slc25a28, Slc25a30, Slc25a4, Slc25a53, Slc2a9, Slc35b3, Slc36a1, Slc38a10, Slc39a13, Slc4a11, Slc4a2, Slc5a3, Slc6a9, Slc9a8, Slf2, Slitrk1, Slk, Slmap, Slpi, Sltm, Smad4, Smarca4, Smc4, Smc5, Smcr8, Smg1, Smg5, Smg6, Smg7, Smurf1, Smurf2, Snapc3, Snapc4, Snhg10, Snord22, Snrnp200, Snrpa1, Snx11, Snx13, Snx16, Snx17, Snx9, Soat1, Socs4, Socs5, Socs7, Sod1, Son, Sos2, Sowahb, Sox4, Sp3, Spag1, Spag9, Spart, Spast, Spata13, Spc25, Specc1l, Sphk2, Spopl, Sptan1, Srek1, Srpk1, Srrm2, Srrm3, Srrm4, Srrt, Srsf1, Srsf10, Srsf11, Srsf2, Srsf3, Srsf4, Ss18l1, Ssb, Ssx2ip, St14, St6galnac6, Stab1, Stag2, Stam, Stard6, Stat5b (PMID 19770486)
- Stk17b, Whr1, Stk38l, Stk4, Stmn1, Stoml1, Strn3, Stx17, Stx3, Stx7, Suds3, Sugp2, Sulf2, Sult1d1, Supt5, Supt6, Surf6, Suz12, Vamp7, Syne2, Synm, Synpo, Sytl1, Szt2, Tab1, Tab3, Taf1a, Taf1c, Taf4, Taf4b, Taf7, Taf7l, Taok1, Taok2, Tap1, Tatdn2, Tax1bp3, Tbc1d1, Tbc1d10b, Tbc1d12, Tbc1d14, Tbc1d2, Tbc1d23, Tbc1d24, Tbce, Tbk1, Tbrg4, Tcaim, Tcerg1, Tchh, Tchp, Tcirg1, Tef, Tep1, Terb1, Terf2, Tert, Tfcp2, Tfrc, Tgfbi, Tgm1, Thbd, Thoc2, Thumpd2, Thyn1, Tia1, Tiparp, Tipin, Tirap, Tk2, Tlcd5, Tle1, Tlk2, Tm9sf4, Tmcc3, Tmem106a, Tmem131, Tmem140, Tmem161a, Tmem184c, Tmem186, Tmem19, Tmem216, Tmem69, Tmem82, Tmf1, Tmprss2, Tmtc3, Tmub1, Tnfrsf10b, Tnk2, Tnks2, Tnnc1, Tnpo1, Tnpo2, Tnrc6a, Togaram1, Top2b, Top3b, Topbp1, Tor1aip2, Tor1b, Tpr, Tprkb, Tpt1, Tra2a, Tra2b, Traf2, Traf3, Traf4, Trak1, Trappc5, Trappc8, Trib1, Trim11, Trim12a, Trim2, Trim25, Trim32, Trim33, Trim37, Trim39, Trim41, Trim59, Trim7, Trip11, Trip12, Trip4, Trit1, Trmt112, Trmt13, Trmt2a, Trmt61a, Spdyaos, Trnt1, Trp53bp1, Trp53inp1, Trpc1, Trpm7, Trub2, Tsc1, Tsc22d3, Tsen54, Tspan33, Tsr1, Tstd2, Ttc14, Ttc3, Ttc39b, Ttc39c (PMID 19770486)
- Ttf1, Ttf2, Ttl, Ttpal, Tubb4b, Tubgcp5, Tubgcp6, Tuft1, Tug1, Tut4, Tut7, Twf2, Txndc17, Txndc9, Txnip, Uba5, Ubap2l, Ube2d2a, Ube2l3, Ube2n, Ube2v1, Ube2v2, Ubl3, Ubl4a, Ubn2, Ubr1, Ubr4, Ubr5, Ubxn7, Uck1, Uevld, Ufsp1, Uimc1, Ulk2, Unc119b, Upf1, Upf2, Upf3b, Uqcc1, Urm1, Urod, Usp19, Usp24, Usp3, Usp30, Usp31, Usp32, Usp34, Usp40, Usp43, Usp45, Usp48, Usp54, Usp7, Usp9x, Uspl1, Utp20, Utp25, Utp4, Uty, Vamp4, Vars2, Vav2, Vcpip1, Vhl, Vopp1, Vpreb1a, Vps13a, Vps13d, Vps33a, Vps36, Vps37a, Vps37b, Vps54, Vsig10, Wapl, Washc2, Wdfy1, Wdr18, Dcaf4, Dcaf10, Wdr35, Wdr37, Wdr4, Wdr53, Wdr70, Wrap53, Wdr81, Whamm, Wnt9a, Wsb1, Wsb2, Wwox, Xiap, Xpnpep3, Xpo1, Yeats2, Yes1, Yipf4, Yod1, Ypel5, Ythdc1, Ythdc2, Ywhab, Yy1, Zbtb11, Zbtb14, Zbtb17, Zbtb40, Zbtb41, Zbtb42, Zbtb48, Zc2hc1a, Zc2hc1c, Zc3h11a, Zc3h12c, Zc3h12d, Zc3h8, Zc3hav1, Zcchc10, Zcchc7, Zcchc8, Zcchc9, Zdhhc17, Zeb1, Zfand2a, Zfc3h1, Zfp106, Zfp120, Zfp142, Zfp143, Zfp148, Zfp157, Zfp160, Zfp202, Zfp236, Zfp26, Zfp260, Zfp263, Zfp276, Zfp280d, Zfp292, Zfp318, Zfp322a, Zfp326, Zfp329, Zfp335, Zfp341, Zfp346, Zfp35 (PMID 19770486)
- Zfp365, Zfp37, Zfp385a, Zfp398, Zfp408, Zfp422-ps, Zfp445, Zfp451, Zfp472, Zfp511, Zfp512, Zfp52, Zfp53, Zfp54, Zfp553, Zfp568, Zfp59, Zfp593, Zfp595, Zfp597, Zfp606, Zfp612, Zfp617, Zfp62, Zfp622, Zfp638, Zfp644, Zfp65, Zfp655, Zfp661, Zfp664, Zfp68, Zfp688, Zfp697, Zfp7, Zfp708, Zfp709, Zfp715, Zfp719, Zfp748, Zfp750, Zfp760, Zfp763, Zfp78, Zfp788, Zfp790, Zfp799, Zfp800, Zfp81, Zfp82, Zfp830, Zfp846, Zfp862-ps, Zfp871, Zfp874a, Zfp90, Zfp94, Zfp941, Zfp942, Zfp944, Zfp948, Zfp952, Zfp956, Zfp958, Zfp97, Zftraf1, Zfyve1, Zfyve16, Zfyve26, Zkscan5, Zkscan8, Zmat3, Zmym4, Zmym5, Zmynd19, Zfp512b, Zranb1, Zrsr2, Zswim6, Zup1, Zwint, Zxdb, Zzz3 (PMID 19770486)
- Casp8, Cxcr4, Il1b, Myd88, Nfkb2, Nos2, Pak3, Tlr2, Tlr4, Tnf, Trp53 (PMID 28789997)
- Casp1, Gsdmd, Il18, Nlrp3, Pycard (PMID 35063475)
- Cyp7a1, Il6, Krt19, Nr1h4 (PMID 37030333)
- Map1lc3b, Pink1, Prkn (PMID 35304092)
- Crh, Ptgs2 (PMID 26968497)
- PARK, Sqstm1 (PMID 35810998)
- Bax (PMID 30126036)

Aflatoxin B1 results in decreased expression of mRNA:
- A2m, Aadat, Aars1, Aarsd1, Aass, Abat, Abca8a, Abcb11, Abcc4, Abcf1, Abhd12, Abhd14b, Abhd15, Abhd3, Acaa2, Acat1, Acly, Acsl3, Acsm1, Acsm3, Acta1, Actb, Actc1, Acyp2, Adgra3, Adgrl2, Adgrv1, Adhfe1, Adipor1, Adra2a, Adss1, Afm, Afmid, Agfg2, Agmo, Agpat3, Agt, Agtr1a, Agxt, Aig1, Akap7, Akr1b7, Akr1c14, Akr1c20, Akr1c6, Akr1d1, Aldh18a1, Aldh1b1, Aldh1l1, Aldh1l2, Aldh6a1, Aldh8a1, Aldoc, Amacr, Amdhd1, Ammecr1, Amy1, Anapc5, Angptl3, Angptl6, Ank, Ankrd1, Ankrd17, Ankrd37, Ankrd44, Anln, Ano10, Anp32a, Anp32e, Anxa1, Anxa4, Anxa6, Apbb2, Apcs, Apeh, Apoa2, Apoc1, Apoc4, Apoe, Apol7a, Apon, Apool, App, Aqp1, Aqp11, Aqp9, Arb2a, Areg, Arf1, Arf3, Arhgap26, Arl15, Arsb, Arsg, As3mt, Asah2, Asb13, Ascc1, Asgr1, Asic5, Asl, Asns, Aspdh, Asph, Ass1, Atf5, Atf6, Atg10, Atox1, Atp11a, Atp13a4, Atp1a1, Atp1b1, Atp2a2, Atp2b1, Atp4a, Atp5mc1, Atp6v0a2, Atp9a, Aven, Avpr1a, B3galt1, B3galt5, Baat, Babam2, Bach2, Bag2, Banf1, Basp1, Bbox1, Bcas3, Bche, Bckdha, Bckdhb, Bcl2, Bdh2, Bet1, Bhmt2, Birc5, Bmp6, Bmp7, Bphl, Bpnt2, Bri3bp, Bsg, Btd, Btf3l4, Bub1b, C6, C8b (PMID 19770486)
- C8g, C9, Cab39l, Cachd1, Cadps2, Camk1d, Ca14, Ca3, Ca5a, Cbs, Cbx4, Ccl27a, Ccl9, Ccn2, Ccnb1, Ccnd2, Ccny, Cct3, Cd1d1, Cd36, Cd47, Cd5l, Cd99, Cd99l2, Cdc20, Cdca2, Cdhr5, Cdk1, Cdk2ap2, Cdk7, Cdkal1, Cdkn3, Cds2, Cdt1, Cdyl2, Ceacam1, Cela1, Celf1, Celf2, Cenpa, Cenpe, Cenpp, Cenpq, Cep55, Cep85, Ces1g, Ces1e, Ces1f, Ces2a, Ces2c, CES3, Cfb, Cfhr1, Chac1, Chchd10, Chchd3, Chchd6, Chn2, Chsy1, Cideb, Cish, Cldn3, Clmn, Clp1, Clybl, Cmah, Cmbl, Cnn2, Cnn3, Coasy, Cobl, Col12a1, Col18a1, Col4a2, Commd1, Commd10, Copz2, Coq8a, Cotl1, Cox7c, Cp, Cpeb1, Cpn2, Cpq, Cr1l, Crim1, Crp, Crppa, Cryab, Cryl1, Crym, Cs, Csad, Csrp2, Csrp3, Ctdspl, Cth, Ctsb, Ctsl, Cxadr, Cxcl12, Cyb5b, Cyb5r1, Cyb5r3, Cyp17a1, Cyp1a2, Cyp2a5, Cyp2b10, Cyp2c23, Cyp2c37, Cyp2c50, Cyp2c54, Cyp2c55, Cyp2c68, Cyp2d22, Cyp2e1, Cyp2f2, Cyp2j5, Cyp2r1, Cyp39a1, Cyp4f13, Cyp4f14, Cyp4f15, Cyp51, Cyp7a1, Cyp7b1, Cyp8b1, Dag1, Dap, Dbp, Dbt, Dcaf8, Ddah1, Ddit4, Ddt, Degs1, Dennd1a, Deptor, Dera, Derl1, Desi1, Dgat2, Dhcr7, Dhfr, Dhrs3, Dhrs7b, Diaph2, Dip2c, Dipk1a, Dis3l2 (PMID 19770486)
- Dkc1, Dmd, Dmgdh, Dnajb6, Dnajc3, Dnase2a, Dock9, Dok4, Dpf3, Dph6, Dpp4, Dpyd, Dpys, Dpysl2, Dsg2, Dym, Ebp, Echs1, Edem1, Eef1a2, Eefsec, Egfl7, Eif3g, Eif4e3, Elovl5, Elovl6, Elp4, Emp1, Enah, Endod1, Enox2, Enpep, Enpp1, Enpp2, Enpp3, Entpd5, Epm2aip1, Erc2, Ercc6l, Ermp1, Ero1a, Ero1b, Errfi1, Esr1, Esrp1, Etnk2, Etnppl, Etv3, Etv5, Eva1a, Exoc3, Ext2, Extl1, F3, F5, F7, F8, F9, Faah, Fabp5, Fads1, Fads2, Fads3, Fah, Fahd2a, Fam107a, Fam149a, Fam171b, Fam47e, Fam53b, Fancl, Farp1, Fars2, Fbp1, Fbp2, Fbxl17, Fbxo22, Fdft1, Fdps, Fen1, Fetub, Fgf1, Fgf21, Fgfr4, Fggy, Fhit, Fhl2, Fhod3, Fignl1, Fkbp11, Fkbp7, Flnb, Fmnl2, Fmo5, Fn3k, Fpgs, Fry, Fuca1, Fxyd1, Fyn, G0s2, G3bp1, Gadd45a, Galm, Galnt7, Gamt, Gapdh, Gas2, Gas5, Gbe1, Gcat, Gcdh, Gchfr, Gck, Gckr, Gclm, Gemin4, Gfm1, Gfpt1, Gfra1, Ggcx, Ggt1, Ghitm, Ghr, Gins2, Gjb1, Gjb2, Glcci1, Glce, Glrx, Gls2, Gltp, Glyat, Gm2a, Gmds, Gna12, Gnat1, Gnat2, Gnmt, Gnpnat1, Golim4, Got1, Gpat3, Gpd2, Gpi1, Gpr155, Gpr39, Gprin3, Gramd1c, Grb10 (PMID 19770486)
- Grem2, Grk5, Gsdmcl2, Gsta2, Gstk1, Gstm1, Gstm2, Gstm3, Gstm4, Gstm6, Gstm7, Gstt3, Gstz1, Qtman, Guca2a, Gulo, Gusb, Gys2, H2ac23, H2-D1, Haao, Habp2, Hal, Hamp, Hars2, Haus7, Hdac2, Hdlbp, Herpud1, Hgd, Hlf, Hmgcr, Hmgcs1, Hmgcs2, Hnmt, Hnrnpa3, Hnrnpab, Homer2, Hpd, Hsd17b12, Hsd17b7, Hsd3b3, Hsd3b6, Hsp90b1, Hspa1b, Hspa2, Hspa5, Iah1, Idh1, Idh2, Idh3g, Idi1, Ifi44, Ifitm2, Ift70a1, Igfbp2, Il1rap, Ildr2, Immp2l, Impdh1, Inhbb, Inhbc, Inhbe, Inmt, Insig1, Insig2, Iqgap2, Iqgap3, Irgm1, Isoc1, Itga1, Itih1, Itih2, Itih4, Itih5, Itpr1, Ivd, Jag1, Kcnk5, Kcnn2, Keg1, Khdrbs3, Khk, Kif16b, Kif18a, Kif20a, Kif23, Klb, Klf12, Klf15, Klhl13, Klk1b4, Kmo, Krt19, Kyat1, Kynu, Lactb2, Lad1, Lamp2, Lancl2, Large1, Lbp, Lcat, Lcp1, Ldhd, Ldlrad3, Leap2, Lgals3, Lgals3bp, Lgals7, Lgals9, Lgi3, Lhfpl2, Lhfpl6, Lhpp, Lhx6, Lipc, Lman1, Lman2, Lmbrd1, Lmf1, Lonp1, Lpgat1, Lpp, Lrg1, Lrr1, Lrrc41, Lrriq3, Lsm8, Lss, Ly6e, Lyz1, M6pr, Mab21l3, Macrod1, Manf, Maob, Map2k3, Mat1a, Mavs, Mbd2, Mbl1, Mbnl2, Mccc2, Mcm3, Mcm4, Mcm5, Mcm6, Mcph1, Med12l (PMID 19770486)
- Melk, Mettl15, Mfsd2a, Mfsd6, Mgam, Mgat1, Mgat5, Mgll, Mgst3, Mical2, Micu1, Mid1ip1, Mipol1, Mki67, Mknk1, Mmut, Mn1, Morn1, Mpdz, Mrc1, Mrpl30, Mrps28, Msh3, Msi2, Msn, Msra, Msrb1, Mst1, Mta3, Mtch2, Mthfd1l, Mthfd2, Mtss1, Mtus1, Mug1, Mvd, Myc, N4bp2l1, Nap1l1, Nat8, Nat8f2, Nat8f5, Ncapg, Ndrg1, Ndrg2, Ndufaf2, Necab1, Nek3, Neo1, Nfil3, Niban1, Nnmt, Nqo2, Nr4a2, Nrn1, Nsdhl, Nsmce3, Nt5c2, Nt5dc2, Nt5e, Ntaq1, Nubpl, Nudt7, Nupr1, Oaf, Oat, Ociad2, Olfml1, Orc5, Orm2, Os9, Ostc, Otc, Otub2, Oxct1, Pafah1b2, Pag1, Pah, Pakap, Pank1, Papss2, Paqr3, Pard3, Pard3b, Parva, Pbk, Pbld1, Pbx1, Pcca, Pccb, Pck1, Pck2, Pcmtd1, Pcsk6, Pctp, Pcx, Pde4d, Pde9a, Pdhb, Pdia4, Pdia6, Pdk1, Pdk2, Pdzd8, Pdzk1, Pecr, Peli2, Pemt, Pepd, Pfkfb1, Pfkl, Pfkp, Pgd, Pglyrp2, Phb1, Phgdh, Phlpp1, Phyhd1, Pid1, Pigk, Pigr, Pim2, Pip4k2a, Pip4k2b, Pipox, Pir, Pkhd1, Pkia, Pklr, Plaur, Plbd1, Plcb1, Plcl2, Plg, Plin5, Pln, Pltp, Pola1, Pold2, Porcn, Ppa2, Ppfibp2, Ppm1a, Ppm1h, Ppm1l, Ppp1r3b, Ppp1r42, Ppp3ca, Prc1, Prdx4 (PMID 19770486)
- Prim2, Prkce, Prlr, Prnp, Prodh, Prodh2, Prom1, Proz, Psat1, Psen2, Psph, Pstpip2, Ptges, Ptgfr, Ptprd, Ptprg, Ptprk, Ptrh2, Pxmp2, Pycr1, Pzp2, Qdpr, Rab27b, Rabgap1l, Rabgef1, Rad51ap1, Rap1gap2, Raph1, Rarres1, Rarres2, Rassf5, Rbks, Rbl1, Rbm8a, Rcan2, Rcc2, Rdh11, Rdh9, Reep3, Reep6, Reln, Reps2, Retsat, Rfxap, Rgn, Rgs16, Rhbdd1, Rilpl1, Ripor2, Rnf26, Rnft1, Robo1, Ror1, Rpl22, Rpl22l1, Rpn2, Rps7, Rrm2, Rsrc1, Rsu1, Rundc3b, S100a6, Sardh, Sc5d, Scd1, Scd2, Scfd2, Schip1, Scp2, Scpep1, Sdf4, Sdr42e1, Sec14l4, Sec63, Sel1l, Selenbp1, Selenow, Septin11, Septin6, Serbp1, Sergef, Serhl, Serinc3, Serpina11, Serpina12, Serpina6, Serpinb9, Serpinc1, Serpind1, Serpinf1, Sf3a3, Sftpc, Sfxn2, Sfxn5, Sgf29, Sh3bgrl2, Sh3bp4, Sh3glb1, Sh3kbp1, Shmt1, Shmt2, Siah2, Sigmar1, Sil1, Slc10a1, Slc10a7, Slc16a10, Slc16a2, Slc16a5, Slc16a7, Slc1a4, Slc22a13, Slc23a1, Slc24a3, Slc25a10, Slc25a13, Slc25a23, Slc25a39, Slc26a1, Slc27a2, Slc27a5, Slc29a1, Slc2a2, Slc31a1, Slc35b4, Slc37a4, Slc38a3, Slc38a4, Slc39a11, Slc39a8, Slc41a3, Slc44a1, Slc45a3, Slc4a4, Slc66a1, Slc6a12, Slc6a6, Slc7a1, Slc7a2, Slc7a11, Slc7a5, Slco1b2, Slco2a1, Slco2b1, Smoc1, Smoc2, Smyd3, Snai2, Snd1, Snhg8, Snrpd3 (PMID 19770486)
- Soat2, Sorbs2, Sord, Sort1, Sox6, Spata2l, Spcs2, Sptlc2, Sqle, Srd5a2, Srgap3, Srpk2, Srsf6, Srxn1, Ssbp2, Sstr2, St3gal1, St3gal3, St3gal4, St3gal5, St6gal1, St7, Stab2, Stam2, Stard4, Stat1, Stat5a, Stau2, Stbd1, Steap4, Stk39, Stt3a, Stx5a, Stx8, Stxbp6, Suclg2, Sult1a1, Suox, Supt3, Surf4, Svip, Syt1, Tafa2, Tars1, Tars3, Tasp1, Tat, Tatdn1, Tbc1d17, Tbc1d19, Tbc1d5, Tcf4, Tcof1, Tcp11l2, Tcta, Tdg, Tdo2, Tecr, Tenm3, Tgm2, Thnsl2, Thoc3, Thra, Thrsp, Timd2, Timeless, Timp2, Tinagl1, Tk1, Tkt, Tle5, Tm4sf1, Tm7sf2, Tm9sf2, Tmbim6, Tmed10, Tmem106b, Tmem132e, Tmem135, Tmem164, Tmem209, Tmem254, Tmem97, Tmlhe, Tmsb10, Tmsb4x, Tmt1a, Tmt1b, Tmtc2, Tnik, Tns1, Tomm20, Tomm70a, Top2a, Tox, Tpd52l1, Tpk1, Tpm2, Tpx2, Trappc9, Trf, Trib3, Trp53inp2, Trpm4, Tshz2, Tsku, Tspyl4, Tst, Ttc36, Ttc7b, Ttll5, Tusc3, Txndc16, Txndc5, Uba1y, Uba6, Ubac2, Ube2d1, Ube2e2, Ube2g2, Ube2l6, Uck2, Ugp2, Ugt1a6a, Ugt3a2, Uhrf1, Upb1, Upp2, Usp2, Utrn, Vegfa, Vil1, Vim, Vnn3, Vps13b, Vti1a, Vtn, Wdr77, Wnt4, Wwtr1, Xrcc3, Xrcc4, Ybx3, Yme1l1, Ywhag, Zbtb20, Zbtb21, Zdhhc14, Zfp146, Zfp277 (PMID 19770486)
- Zfyve21, Znhit2, Zranb3, Zwilch (PMID 19770486)
- Cat, Cyp3a11, Gclc, Gss, Hmox1, Keap1, Nfe2l2, Nqo1, Sod1 (PMID 35063475)
- Ctnnb1, Fut2, Il18, Muc13, Reg3b, Reg3g (PMID 36603704)
- Ccnd1, Cdk4 (PMID 29274131)
- Ccr8 (PMID 28789997)
- Fgf15 (PMID 37030333)
- Hpgd (PMID 26968497)
- Sqstm1 (PMID 35304092)

Aflatoxin B1 results in increased expression of protein:
- Casp1, Gsdmd, Nlrp3 (PMID 35063475)
- Bax, Casp3 (PMID 30126036)
- Cdkn1a, Trp53 (PMID 29274131)
- Cybb, H2ax (PMID 34396909)
- Map1lc3b, Sqstm1 (PMID 35810998)
- Pink1, Prkn (PMID 35304092)
- Crh (PMID 26968497)
- Cyp7a1 (PMID 37030333)
- Ogg1 (PMID 24675474)
- Tlr2 (PMID 22445859)

Aflatoxin B1 results in decreased expression of protein:
- Areg, Il13, Il5 (PMID 36603704)
- Cdh2, Gja1, Ocln (PMID 33421461)
- Bcl2, Bcl2l1 (PMID 26968497)
- Ccnd1, Esr1 (PMID 29274131)
- Keap1, Nfe2l2 (PMID 35063475)
- Sqstm1 (PMID 35304092)

Aflatoxin B1 affects the expression of mRNA:
- Abcb1a, Adk, Aplp2, Ccnh, Igf1, Jazf1, Zfp809 (PMID 19770486)
- Nr0b2, Nr1h4 (PMID 37030333)
- Ccr4 (PMID 28789997)

Aflatoxin B1 results in increased secretion of protein:
- Il10, Il1b, Il6, Tnf (PMID 28789997)
- Alpl, Got1, Gpt (PMID 37030333)
- Il18 (PMID 35063475)

Aflatoxin B1 results in increased phosphorylation of protein:
- Becn1, Mapk1, Mapk3 (PMID 34396909)
- H2ax (PMID 19770486)
- PARK (PMID 35810998)

Aflatoxin B1 results in increased activity of protein:
- Casp3 (PMID 35304092)
- Gpt (PMID 25445755)

Aflatoxin B1 results in increased cleavage of protein:
- Casp3 (PMID 33421461)
- Casp9 (PMID 34396909)

Aflatoxin B1 results in decreased activity of protein:
- Cat (PMID 35063475)
- Nfe2l2 (PMID 30203046)

Aflatoxin B1 results in decreased phosphorylation of protein:
- Bcl2 (PMID 34396909)

Aflatoxin B1 results in decreased secretion of protein:
- Fgf15 (PMID 37030333)

Interactions in context:
- fexaramine inhibits the reaction [Aflatoxin B1 results in increased secretion of ALPL protein] (PMID 37030333)
- Aflatoxin B1 inhibits the reaction [Zearalenone results in increased expression of BAX mRNA] (PMID 25445755)
- [deoxynivalenol co-treated with Aflatoxin B1] results in increased expression of BAX protein (PMID 38763499)
- PRKN protein affects the reaction [Aflatoxin B1 results in increased expression of BAX protein] (PMID 35304092)
- [deoxynivalenol co-treated with Aflatoxin B1] results in decreased expression of BCL2 protein (PMID 38763499)
- deoxynivalenol promotes the reaction [Aflatoxin B1 results in decreased expression of BCL2 mRNA] (PMID 25445755)
- PRKN protein affects the reaction [Aflatoxin B1 results in decreased expression of BCL2 protein] (PMID 35304092)
- Curcumin inhibits the reaction [Aflatoxin B1 results in increased expression of CASP1 mRNA] (PMID 35063475)
- Curcumin inhibits the reaction [Aflatoxin B1 results in increased expression of CASP1 protein] (PMID 35063475)
- [deoxynivalenol co-treated with Aflatoxin B1] results in increased expression of CASP3 protein (PMID 38763499)
